Causal activity model. Organism: Danio rerio.

1. activity of gon4lb [mutant phenotype: PMID 39500882]
   is causally upstream of or within cranial skeletal system development [mutant phenotype: PMID 39500882]

2. activity of gon4lb [mutant phenotype: PMID 39500882]
   is causally upstream of or within determination of liver left/right asymmetry [mutant phenotype: PMID 39500882]

3. activity of gon4lb [mutant phenotype: PMID 39500882]
   is causally upstream of or within, positive effect (+) determination of heart left/right asymmetry [mutant phenotype: PMID 39500882]

Gene products: gon4lb

Model: Cranial skeletal system development enabled by gon4lb Drer